phthoxazolin biosynthetic gene cluster from Streptomyces avermitilis (MIBiG BGC0001740)

Organism: Streptomyces avermitilis (NCBI taxon 33903)
Biosynthetic class: NRPS, Type I; PKS
Locus: LC315614.1
Annotation: completeness unknown, quality questionable.

Compounds
- phthoxazolin: C16H22N2O3, 290.1630 Da; SMILES C\C(=C\C=C/C=C/CC1=CN=CO1)[C@@H](O)C(C)(C)C(N)=O; bioactivity: herbicidal; database ids npatlas:NPA06501

Assembly line
Modules named Unk have no recorded position, so they may be out of order or listed twice.
Module Unk01 on ptxB (NRPS type1): adenylation selecting glycine [Structure-based inference; Sequence-based prediction]
Module Unk02 on ptxE (NRPS type1): adenylation selecting glycine [Structure-based inference; Sequence-based prediction]
Module Unk03 on ptxG (NRPS type1): adenylation selecting serine [Structure-based inference; Sequence-based prediction]
Module Unk04 on ptxG (NRPS type1): adenylation selecting tyrosine [Structure-based inference; Sequence-based prediction]

Genes, in cluster order
- BBA21050.1: putative secreted multicopper oxidase
- BBA21051.1: putative serine/threonine protein phosphatase. predicted role: other
- BBA21052.1: hypothetical protein
- BBA21053.1: putative signal transduction histidine kinase. predicted role: other
- BBA21054.1: putative glycerol kinase. predicted role: biosynthetic, additional
- BBA21055.1: putative IclR-family transcriptional regulator. predicted role: regulatory
- BBA21056.1: putative histidine kinase-like ATPase
- BBA21057.1: hypothetical protein
- BBA21058.1: putative polyphosphate kinase
- BBA21059.1: hypothetical protein
- BBA21060.1: putative glyceraldehyde 3-phosphate dehydrogenase
- BBA21061.1: putative integrase
- BBA21062.1: putative integrase
- BBA21063.1: putative two-component sensor histidine kinase
- BBA21064.1: putative two-component response regulator. predicted role: regulatory
- BBA21065.1: putative LuxR-family transcriptional regulator. predicted role: regulatory
- BBA21066.1: putative SRPBCC family protein. domain order Polyketide_cyc2
- ptxA (BBA21067.1): putative di-domain acyl transferase. predicted role: biosynthetic; domain order PKS_AT - PKS_AT
- ptxB (BBA21068.1): putative non-ribosomal peptide synthetase. predicted role: biosynthetic; domain order PKS_KS(Trans-AT-KS) - Trans-AT_docking - PKS_KR - cMT - PP-binding - Condensation_LCL - AMP-binding - PKS_PP - PKS_KS(Trans-AT-KS) - Trans-AT_docking - PKS_DH2 - PKS_KR - PKS_PP - PKS_KS(Trans-AT-KS) - Trans-AT_docking - PKS_KR - ACP - PKS_KS(Trans-AT-KS)
- ptxC (BBA21069.1): putative modular polyketide synthase. predicted role: biosynthetic; domain order PKS_KS(Hybrid-KS) - PP-binding
- ptxD (BBA21070.1): putative OzmP-like protein
- ptxE (BBA21071.1): putative non-ribosomal peptide synthetase. predicted role: biosynthetic; domain order AMP-binding - PCP
- ptxF (BBA21072.1): putative modular polyketide synthase. predicted role: biosynthetic; domain order PKS_KS(Hybrid-KS) - PKS_DHt - PKS_DH2 - PKS_KR - PKS_PP - PKS_KS(Trans-AT-KS) - PKS_DH2 - PKS_KR - PKS_PP - PKS_KS(Trans-AT-KS) - Trans-AT_docking - PKS_DH2 - PKS_KR - cMT - PKS_PP
- ptxG (BBA21073.1): putative non-ribosomal peptide synthetase. predicted role: biosynthetic; domain order Condensation_LCL - AMP-binding - PCP - Condensation_Dual - AMP-binding - nMT - PCP - Condensation_LCL
- ptxH (BBA21074.1): putative modular polyketide synthase. predicted role: biosynthetic; domain order PKS_DH - ACP - PKS_PP - PKS_DH2 - PKS_KS(Trans-AT-KS) - Trans-AT_docking - PKS_KR - PKS_PP - PKS_KS(Trans-AT-KS) - Trans-AT_docking - PCP
- BBA21075.1: hypothetical protein
- BBA21076.1: hypothetical protein
- BBA21077.1: putative inosine-5'-monophosphate dehydrogenase. predicted role: biosynthetic, additional; domains ADH_N, ADH_zinc_N
- BBA21078.1: putative acetolactate synthase large subunit. predicted role: biosynthetic, additional; domains TPP_enzyme_N, TPP_enzyme_C
- BBA21079.1: putative D-isomer specific 2-hydroxyacid dehydrogenase. predicted role: biosynthetic, additional; domains 2-Hacid_dh_C
- BBA21080.1: putative cytochrome P450. predicted role: biosynthetic, additional; domains p450
- BBA21081.1: hypothetical protein
- BBA21082.1: putative CoA ligase. predicted role: biosynthetic, additional; domain order AMP-binding
- BBA21083.1: putative 5-aminolevulinate synthase. predicted role: biosynthetic, additional; domain order Aminotran_1_2
- BBA21084.1: putative 5-aminolevulinate CoA-ligase. predicted role: biosynthetic, additional; domain order AMP-binding
- BBA21085.1: putative LuxR-family transcriptional regulator. predicted role: regulatory
- BBA21086.1: putative TetR-family transcriptional regulator. predicted role: regulatory
- BBA21087.1: putative MFS transporter. predicted role: transport
- BBA21088.1: putative 4'-phosphopantetheinyl transferase. predicted role: biosynthetic, additional; domain order ACPS
- BBA21089.1: hypothetical protein
- BBA21090.1: hypothetical protein
- BBA21091.1: hypothetical protein
- BBA21092.1: hypothetical protein

References: PMID 29324854